CellML model: Modelling the Insulin-Glucose Feedback System

Publication: PMID 11082306

This is the original unchecked version of the model imported from the previous CellML model repository, 24-Jan-2006.
Endocrine systems often secrete hormones in pulses. Examples include the release of growth hormone and gonadotropins, and also the secretion of insulin from the pancreas, which are secreted over intervals of 1-3 hours and 80-150 minutes respectively. It has been suggested that relative to constant or stochastic signals, oscillatory signals are more effective at producing a sustained response in the target cells. In addition to the slow insulin oscillations, there are more rapid pulses that occur every 8-15 minutes. The mechanisms underlying both types of oscillations are not fully understood, however it is thought that the more rapid oscillations may arise from an intrapancreatic pacemaker mechanism. One possible explanation of the slow insulin oscillations, is an instability in the insulin-glucose feedback system. This hypothesis has been the subject of a number of studies, including some which have developed a mathematical model of the insulin-glucose feedback system.
In 2000, Iva Marija Tolic, Erik Mosekilde and Jeppe Sturis published a paper, based on a previously published mathematical model of the insulin-glucose feedback regulation. They hoped to identify a possible mechanism behind the efficiency of oscillatory insulin secretions. Analysis of the original model revealed that the slow oscillations of insulin secretion could arise from a Hopf bifurcation in the insulin-glucose feedback mechanism. The model included several feedback loops (see the figure below), including: glucose stimulating pancreatic beta cells to secrete insulin, insulin stimulating glucose uptake and inhibiting hepatic glucose production, and also positive feedback as glucose enhances its own uptake. The model includes two significant delays, reflecting the fact that the effect of insulin on glucose utilisation is dependent on the concentration of insulin in a slowly equilibrating intercellular compartment as opposed to the concentration of the plasma insulin. The other delay is due to the time lag between the appearance of insulin in the plasma and its inhibitory effect on hepatic glucose production.
In order to gain insight into certain features of the model, Tolic et al. simplified it (version 2). In addition, they developed a third version of the model which accounted for the effect of hyperglycemic conditions on glucose production (version 3).
Model simulations suggested to Tolic et al. that the interaction of the oscillatory insulin supply with the glucose receptors of the glucose utilising cells was of minimal importance. This was because the oscillations in the concentration of the intercellular insulin were small, and changes in the average glucose utilisation only depend weakly on amplitude. However, with their model they were able to resolve conflicting results from clinical studies. Different experimental conditions will influence hepatic glucose release. If hepatic glucose release is occurring near its maximum limit, an oscillatory insulin supply will be more effective at lowering the blood glucose level than a constant supply. However, if the insulin level is sufficiently high to cause the hepatic release of glucose to virtually disappear, the opposite is observed. For insulin concentrations close to the point of inflection of the insulin-glucose dose-response curve, an oscillatory and a constant insulin secretion produce similar effects.
The complete original paper reference is cited below:
Modelling the Insulin-Glucose Feedback System: The Significance of Pulsatile Insulin Secretion, Iva Marija Tolic, Erik Mosekilde and Jeppe Sturis, 2000, Journal of Theoretical Biology , 207, 361-375. (A PDF version of the article is available to subscribers of the Journal of Theoretical Biology website.) PubMed ID: 11082306
The raw CellML description of the three versions of the model can be downloaded in various formats as described in .

Component environment
  values: Vp = 3 l, Vi = 11 l, Vg = 10 l, E = 0.2 l per min
Component plasma_insulin
  values: tp = 6 min, Rm = 210 mU per min, C1 = 2000 mg per l, a1 = 300 mg per l
  d(Ip)/dtime = f1_G - (E * (Ip / Vp - Ii / Vi) + Ip / tp)
  f1_G = Rm / (1 + exp((C1 - G) / Vg / a1))
Component intercellular_insulin
  values: ti = 100 min
  d(Ii)/dtime = E * (Ip / Vp - Ii / Vi) - Ii / ti
Component glucose
  values: Gin = 216 mg per min, C2 = 144 mg per l, C3 = 1000 mg per l, C4 = 80 mU per l, C5 = 26 mU per l, U0 = 40 mg per min, Um = 940 mg per min, Ub = 72 mg per min, beta = 1.77, Rg = 180 mg per min, alpha = 0.29 per mU
  d(G)/dtime = Gin + f5_x3 + -(f2_G + f3_G * f4_Ii)
  f2_G = Ub * (1 - exp((-G) / (C2 * Vg)))
  f3_G = G / (C3 * Vg)
  f4_Ii = U0 + (Um - U0) / (1 + exp(-beta * ln(Ii / (C4 * 1 / (Vi + 1 / (E * ti))))))
  f5_x3 = Rg / (1 + exp(alpha * x3 / (Vp - C5)))
Component delay
  values: td = 36 min
  d(x1)/dtime = 3 / td * (Ip - x1)
  d(x2)/dtime = 3 / td * (x1 - x2)
  d(x3)/dtime = 3 / td * (x2 - x3)